shenqui-wan
Rattus norvegicus, Comparative Toxicogenomics Database, MeSH C484999

Effects on cell and tissue processes:
- shenqui-wan inhibits the reaction [Hydrogen Peroxide results in increased apoptotic process], in Hippocampus, Cell Line, Transformed (PMID 14696671)
- shenqui-wan inhibits the reaction [Hydrogen Peroxide results in decreased cellular metabolic process], in Hippocampus, Cell Line, Transformed (PMID 14696671)
- shenqui-wan inhibits the reaction [Hydrogen Peroxide results in increased DNA catabolic process, endonucleolytic], in Hippocampus, Cell Line, Transformed (PMID 14696671)
- shenqui-wan inhibits the reaction [[Hydrogen Peroxide affects mitotic cell cycle process] which results in increased G0 to G1 transition], in Hippocampus, Cell Line, Transformed (PMID 14696671)
- shenqui-wan results in decreased glutamate receptor activity, in CA1 Region, Hippocampal, Neurons (PMID 14696671)
- shenqui-wan results in decreased kainate selective glutamate receptor activity, in CA1 Region, Hippocampal, Neurons (PMID 14696671)
- shenqui-wan affects regulation of AMPA receptor activity, in CA1 Region, Hippocampal, Neurons (PMID 14696671)
- shenqui-wan affects regulation of NMDA receptor activity, in CA1 Region, Hippocampal, Neurons (PMID 14696671)
